Pathway figure: Differential analysis of secondary metabolism
Paper: Functional and regulatory mechanisms of the NtPPO5 gene in the browning reaction of tobacco. Tianyi Wu, et al. BMC Plant Biol. 2026;26(NA). PMC13020002, F9

Caption: Differential analysis of secondary metabolism. Mapping of flavonoid biosynthetic pathway genes in KEGG database
